Adenosine tetraphosphate
KEGG compound C03483
Also called: Adenosine 5'-tetraphosphate

Properties:
* Formula: C10H17N5O16P4
* Exact mass: 586.9621
* Mol weight: 587.16

Reactions:
* Adenosine tetraphosphate + H2O <=> ATP + Orthophosphate (R00128, EC 3.6.1.14)
* Bis(5'-adenosyl) pentaphosphate + H2O <=> Adenosine tetraphosphate + AMP (R09882, EC 3.6.1.60)

Pathways:
* Purine metabolism (map00230)
* Metabolic pathways (map01100)

Cross-references:
* PubChem: 6295
* PDB-CCD: AQP[PDBj]
